Curated chemical-gene interactions, Comparative Toxicogenomics Database
Organism: Ctenocephalides felis

The compound results in increased activity of protein:
- RDL (PMID 24365472)

The compound results in increased activity of protein alternative form:
- RDL (PMID 24365472)

Compound: gamma-Aminobutyric Acid (MeSH D005680)
